RHEA:86639: octan-1-ol + docosanoyl-CoA = octyl docosanoate + CoA

Participants:
- octan-1-ol: CHEBI:16188; formula C8H18O, charge 0; SMILES CCCCCCCCO
- docosanoyl-CoA [docosanoyl-CoA(4−)]: CHEBI:65059; formula C43H74N7O17P3S, charge -4; SMILES CCCCCCCCCCCCCCCCCCCCCC(=O)SCCNC(=O)CCNC(=O)[C@H](O)C(C)(C)COP(=O)([O-])OP(=O)([O-])OC[C@H]1O[C@@H](n2cnc3c(N)ncnc32)[C@H](O)[C@@H]1OP(=O)([O-])[O-]
- octyl docosanoate: CHEBI:747029; formula C30H60O2, charge 0
- CoA [coenzyme A(4−)]: CHEBI:57287; formula C21H32N7O16P3S, charge -4; SMILES CC(C)(COP(=O)([O-])OP(=O)([O-])OC[C@H]1O[C@@H](n2cnc3c(N)ncnc32)[C@H](O)[C@@H]1OP(=O)([O-])[O-])[C@@H](O)C(=O)NCCC(=O)NCCS
Status: approved, chemically balanced.
Specific form of: a medium-chain primary fatty alcohol + a fatty acyl-CoA = a medium-chain alcohol wax ester + CoA (RHEA:85935)

Literature: PMID:17323080
